Curated chemical-gene interactions, Comparative Toxicogenomics Database (part 4 of 4)
Organism: Rattus norvegicus

- [[bisphenol A co-treated with the compound] affects nitric oxide metabolic process] which results in decreased abundance of Nitric Oxide, in Eye (PMID 32172062)
- bisphenol A promotes the reaction [[the compound affects nitric oxide metabolic process] which results in decreased abundance of Nitric Oxide], in Plasma (PMID 34797181)
- [bisphenol F co-treated with bisphenol S co-treated with bisphenol B co-treated with the compound] affects nitric oxide metabolic process, in Corpus Striatum (PMID 39577800)
- [[bisphenol F co-treated with bisphenol S co-treated with bisphenol B co-treated with the compound] affects nitric oxide metabolic process] which results in decreased abundance of Nitric Oxide, in Corpus Striatum (PMID 39577800)
- naringin inhibits the reaction [[[bisphenol A co-treated with the compound] affects nitric oxide metabolic process] which results in decreased abundance of Nitric Oxide], in Brain (PMID 32810514)
- naringin inhibits the reaction [[the compound affects nitric oxide metabolic process] which results in decreased abundance of Nitric Oxide], in Brain (PMID 32810514)
- naringin inhibits the reaction [[the compound affects nitric oxide metabolic process] which results in decreased abundance of Nitric Oxide], in Eye (PMID 32172062)
- the compound affects nitric oxide metabolic process, in Brain (PMID 32810514)
- the compound affects nitric oxide metabolic process, in Eye (PMID 32172062)
- the compound affects nitric oxide metabolic process, in Plasma (PMID 34797181)
- the compound affects nitric oxide metabolic process, in Cerebral Cortex (PMID 32772714)
- the compound affects nitric oxide metabolic process, in Cerebellum (PMID 32772714)
- the compound affects nitric oxide metabolic process, in Corpus Striatum (PMID 39577800)
- [the compound affects nitric oxide metabolic process] which results in decreased abundance of Nitric Oxide, in Brain (PMID 32810514)
- [the compound affects nitric oxide metabolic process] which results in decreased abundance of Nitric Oxide, in Eye (PMID 32172062)
- [the compound affects nitric oxide metabolic process] which results in decreased abundance of Nitric Oxide, in Plasma (PMID 34797181)
- [the compound affects nitric oxide metabolic process] which results in decreased abundance of Nitric Oxide, in Corpus Striatum (PMID 39577800)
- [the compound affects nitric oxide metabolic process] which results in increased abundance of Nitric Oxide, in Cerebral Cortex (PMID 32772714)
- [the compound affects nitric oxide metabolic process] which results in increased abundance of Nitric Oxide, in Cerebellum (PMID 32772714)
- the compound inhibits the reaction [[lead acetate affects nitric oxide metabolic process] which results in increased secretion of Nitric Oxide], in Aorta (PMID 32791093)
- the compound inhibits the reaction [[lipopolysaccharide, E coli O55-B5 affects nitric oxide metabolic process] which results in increased abundance of Nitric Oxide], in Brain, Neuroglia, Cell Line, Transformed (PMID 30529211)
- the compound inhibits the reaction [[Phenylephrine co-treated with lead acetate] affects nitric oxide metabolic process], in Aorta (PMID 32791093)
- thymoquinone inhibits the reaction [[[bisphenol F co-treated with bisphenol S co-treated with bisphenol B co-treated with the compound] affects nitric oxide metabolic process] which results in decreased abundance of Nitric Oxide], in Corpus Striatum (PMID 39577800)
- thymoquinone inhibits the reaction [[the compound affects nitric oxide metabolic process] which results in decreased abundance of Nitric Oxide], in Corpus Striatum (PMID 39577800)
- bisphenol A promotes the reaction [[the compound results in increased phospholipid catabolic process] which results in decreased abundance of Phospholipids], in Liver (PMID 38029875)
- [the compound results in increased phospholipid catabolic process] which results in decreased abundance of Phospholipids, in Liver (PMID 38029875)
- bisphenol A promotes the reaction [[the compound affects phospholipid homeostasis] which results in decreased abundance of Phospholipids], in Kidney (PMID 37718616)
- the compound affects phospholipid homeostasis, in Kidney (PMID 37718616)
- [the compound affects phospholipid homeostasis] which results in decreased abundance of Phospholipids, in Kidney (PMID 37718616)
- the compound results in increased positive regulation of apoptotic process, in Trophoblasts (PMID 36260529)
- SETD2 mRNA alternative form inhibits the reaction [the compound affects positive regulation of apoptotic process], in Trophoblasts (PMID 36260529)
- naringin inhibits the reaction [[the compound co-treated with bisphenol A] results in increased positive regulation of arginase activity], in Penis (PMID 32428650)
- naringin inhibits the reaction [the compound results in increased positive regulation of arginase activity], in Penis (PMID 32428650)
- [the compound co-treated with bisphenol A] results in increased positive regulation of arginase activity, in Penis (PMID 32428650)
- the compound results in increased positive regulation of arginase activity, in Penis (PMID 32428650)
- naringin inhibits the reaction [[the compound co-treated with bisphenol A] results in increased positive regulation of ATP-dependent activity], in Penis (PMID 32428650)
- naringin inhibits the reaction [the compound results in increased positive regulation of ATP-dependent activity], in Penis (PMID 32428650)
- [the compound co-treated with bisphenol A] results in increased positive regulation of ATP-dependent activity, in Penis (PMID 32428650)
- the compound results in increased positive regulation of ATP-dependent activity, in Penis (PMID 32428650)
- bisphenol A promotes the reaction [[the compound results in increased positive regulation of fatty acid biosynthetic process] which results in increased abundance of Fatty Acids], in Liver (PMID 38029875)
- [the compound results in increased positive regulation of fatty acid biosynthetic process] which results in increased abundance of Fatty Acids, in Liver (PMID 38029875)
- the compound results in increased positive regulation of heart rate, in Heart (PMID 32479886)
- naringin inhibits the reaction [[the compound co-treated with bisphenol A] results in increased positive regulation of hydrolase activity], in Penis (PMID 32428650)
- naringin inhibits the reaction [the compound results in increased positive regulation of hydrolase activity], in Penis (PMID 32428650)
- [the compound co-treated with bisphenol A] results in increased positive regulation of hydrolase activity, in Penis (PMID 32428650)
- [the compound co-treated with naringin] results in increased positive regulation of hydrolase activity, in Penis (PMID 32428650)
- the compound results in increased positive regulation of hydrolase activity, in Penis (PMID 32428650)
- bisphenol A promotes the reaction [the compound results in increased positive regulation of inflammatory response], in Liver (PMID 38029875)
- the compound results in increased positive regulation of inflammatory response, in Liver (PMID 38029875)
- alpha-Linolenic Acid inhibits the reaction [[Cholesterol, Dietary co-treated with the compound] results in increased positive regulation of multicellular organism growth], in Body Regions (PMID 29423081)
- alpha-Linolenic Acid promotes the reaction [Particulate Matter inhibits the reaction [[Cholesterol, Dietary co-treated with the compound] results in increased positive regulation of multicellular organism growth]], in Body Regions (PMID 29423081)
- [Cholesterol, Dietary co-treated with the compound] results in increased positive regulation of multicellular organism growth, in Body Regions (PMID 29423081)
- Particulate Matter inhibits the reaction [[Cholesterol, Dietary co-treated with the compound] results in increased positive regulation of multicellular organism growth], in Body Regions (PMID 29423081)
- Particulate Matter promotes the reaction [alpha-Linolenic Acid inhibits the reaction [[Cholesterol, Dietary co-treated with the compound] results in increased positive regulation of multicellular organism growth]], in Body Regions (PMID 29423081)
- naringin inhibits the reaction [[the compound co-treated with bisphenol A] results in increased positive regulation of peptidase activity], in Plasma (PMID 32428650)
- naringin inhibits the reaction [the compound results in increased positive regulation of peptidase activity], in Plasma (PMID 32428650)
- [the compound co-treated with bisphenol A co-treated with naringin] results in increased positive regulation of peptidase activity, in Plasma (PMID 32428650)
- [the compound co-treated with bisphenol A] results in increased positive regulation of peptidase activity, in Plasma (PMID 32428650)
- [the compound co-treated with naringin] results in increased positive regulation of peptidase activity, in Plasma (PMID 32428650)
- the compound promotes the reaction [bisphenol A results in increased positive regulation of peptidase activity], in Plasma (PMID 32428650)
- the compound results in increased positive regulation of peptidase activity, in Plasma (PMID 32428650)
- bisphenol A promotes the reaction [the compound results in increased positive regulation of reactive oxygen species biosynthetic process], in Liver, Hepatocytes (PMID 38029875)
- the compound results in increased positive regulation of reactive oxygen species biosynthetic process, in Liver, Hepatocytes (PMID 38029875)
- the compound promotes the reaction [1,3,5,6-tetrahydroxyxanthone results in increased positive regulation of renal sodium excretion], in Urine (PMID 31377058)
- alpha-Linolenic Acid inhibits the reaction [[Particulate Matter results in increased positive regulation of response to nutrient levels] results in increased susceptibility to [Cholesterol, Dietary co-treated with the compound]], in Brain, Blood Vessels (PMID 29423081)
- [Particulate Matter results in increased positive regulation of response to nutrient levels] results in increased susceptibility to [Cholesterol, Dietary co-treated with the compound], in Brain, Blood Vessels (PMID 29423081)
- the compound inhibits the reaction [nuciferine inhibits the reaction [Phenylephrine results in increased positive regulation of smooth muscle contraction]], in Mesenteric Arteries, Muscle, Smooth, Vascular (PMID 25409881)
- the compound results in increased positive regulation of superoxide anion generation, in Blood (PMID 32479886)
- Sildenafil Citrate inhibits the reaction [the compound results in increased positive regulation of superoxide anion generation], in Blood (PMID 32479886)
- tangeretin inhibits the reaction [the compound results in increased positive regulation of superoxide anion generation], in Blood (PMID 32479886)
- Atrasentan inhibits the reaction [the compound results in increased positive regulation of systemic arterial blood pressure], in Cardiovascular System (PMID 34102242)
- Methyldopa inhibits the reaction [the compound results in increased positive regulation of systemic arterial blood pressure], in Cardiovascular System (PMID 34102242)
- the compound results in increased positive regulation of systemic arterial blood pressure, in Cardiovascular System (PMID 32479886, 34102242)
- Sildenafil Citrate inhibits the reaction [the compound results in increased positive regulation of systemic arterial blood pressure], in Cardiovascular System (PMID 32479886)
- tangeretin inhibits the reaction [the compound results in increased positive regulation of systemic arterial blood pressure], in Cardiovascular System (PMID 32479886)
- terutroban inhibits the reaction [the compound results in increased positive regulation of systemic arterial blood pressure], in Cardiovascular System (PMID 34102242)
- the compound results in increased positive regulation of translation, in Myocytes, Cardiac (PMID 16040721)
- the compound promotes the reaction [1,3,5,6-tetrahydroxyxanthone results in increased positive regulation of urine volume], in Urine (PMID 31377058)
- the compound promotes the reaction [Cadmium Chloride promotes the reaction [Phenylephrine results in increased positive regulation of vasoconstriction]], in Mesenteric Arteries (PMID 32738273)
- the compound promotes the reaction [Norepinephrine results in increased positive regulation of vasoconstriction], in Mesenteric Arteries (PMID 32738273)
- the compound promotes the reaction [Phenylephrine results in increased positive regulation of vasoconstriction], in Mesenteric Arteries (PMID 32738273)
- the compound inhibits the reaction [Arginine inhibits the reaction [[Indomethacin affects prostaglandin metabolic process] which results in decreased abundance of Dinoprostone]], in Gastric Mucosa (PMID 37483153)
- the compound results in increased protein oxidation, in Plasma (PMID 32479886)
- the compound results in increased protein oxidation, in Testis (PMID 32479886)
- the compound results in increased protein oxidation, in Penis (PMID 32479886)
- Sildenafil Citrate inhibits the reaction [the compound results in increased protein oxidation], in Plasma (PMID 32479886)
- Sildenafil Citrate inhibits the reaction [the compound results in increased protein oxidation], in Testis (PMID 32479886)
- Sildenafil Citrate inhibits the reaction [the compound results in increased protein oxidation], in Penis (PMID 32479886)
- tangeretin inhibits the reaction [the compound results in increased protein oxidation], in Plasma (PMID 32479886)
- tangeretin inhibits the reaction [the compound results in increased protein oxidation], in Testis (PMID 32479886)
- tangeretin inhibits the reaction [the compound results in increased protein oxidation], in Penis (PMID 32479886)
- [Monocrotophos co-treated with the compound] results in decreased proton-transporting ATP synthase activity, rotational mechanism, in Muscles, Mitochondria (PMID 19730754)
- the compound results in decreased proton-transporting ATP synthase activity, rotational mechanism, in Muscles, Mitochondria (PMID 19730754)
- [bisphenol B co-treated with bisphenol F co-treated with bisphenol S co-treated with the compound] affects psychomotor behavior (PMID 39577800)
- thymoquinone affects the reaction [[bisphenol B co-treated with bisphenol F co-treated with bisphenol S co-treated with the compound] affects psychomotor behavior] (PMID 39577800)
- bisphenol A promotes the reaction [the compound results in increased P-type sodium:potassium-exchanging transporter activity], in Kidney (PMID 37718616)
- the compound results in increased P-type sodium:potassium-exchanging transporter activity, in Kidney (PMID 37718616)
- bisphenol A promotes the reaction [[the compound results in increased reactive oxygen species metabolic process] which results in increased abundance of Reactive Oxygen Species], in Erythrocytes (PMID 34797181)
- the compound inhibits the reaction [[lipopolysaccharide, E coli O55-B5 affects reactive oxygen species metabolic process] which results in increased abundance of Reactive Oxygen Species], in Brain, Neuroglia, Cell Line, Transformed (PMID 30529211)
- the compound promotes the reaction [caryophyllene inhibits the reaction [[lipopolysaccharide, E coli O55-B5 affects reactive oxygen species metabolic process] which results in increased abundance of Reactive Oxygen Species]], in Brain, Neuroglia, Cell Line, Transformed (PMID 30529211)
- the compound results in increased reactive oxygen species metabolic process, in Erythrocytes (PMID 34797181)
- [the compound results in increased reactive oxygen species metabolic process] which results in increased abundance of Reactive Oxygen Species, in Erythrocytes (PMID 34797181)
- the compound affects regulation of blood pressure, in Heart (PMID 16040721)
- the compound inhibits the reaction [Crotalid Venoms affects regulation of muscle contraction], in Heart Atria (PMID 33238178)
- the compound inhibits the reaction [[Cadmium Chloride results in increased abundance of Cadmium] which results in decreased smooth muscle contraction], in Myometrium (PMID 27164925)
- the compound results in decreased spermatogenesis, in Epididymis (PMID 32479886)
- Sildenafil Citrate inhibits the reaction [the compound results in decreased spermatogenesis], in Epididymis (PMID 32479886)
- tangeretin inhibits the reaction [the compound results in decreased spermatogenesis], in Epididymis (PMID 32479886)
- bisphenol A promotes the reaction [the compound results in decreased succinate dehydrogenase activity], in Kidney (PMID 37718616)
- the compound results in decreased succinate dehydrogenase activity, in Kidney (PMID 37718616)
- bisphenol A promotes the reaction [[the compound results in increased superoxide anion generation] which results in increased abundance of Superoxides], in Kidney (PMID 37718616)
- the compound results in increased superoxide anion generation, in Kidney (PMID 37718616)
- [the compound results in increased superoxide anion generation] which results in increased abundance of Superoxides, in Kidney (PMID 37718616)
- bisphenol A promotes the reaction [the compound results in decreased superoxide dismutase activity], in Kidney (PMID 37718616)
- the compound results in decreased superoxide dismutase activity, in Kidney (PMID 37718616)
- the compound results in decreased superoxide dismutase activity, in Cerebral Cortex (PMID 32772714)
- the compound results in decreased superoxide dismutase activity, in Cerebellum (PMID 32772714)
- naringin inhibits the reaction [[the compound co-treated with bisphenol A] results in increased T cell antigen processing and presentation] (PMID 32810514)
- naringin inhibits the reaction [the compound results in increased T cell antigen processing and presentation] (PMID 32810514)
- [the compound co-treated with bisphenol A] results in increased T cell antigen processing and presentation (PMID 32810514)
- the compound results in increased T cell antigen processing and presentation (PMID 32810514)
- the compound results in decreased tissue morphogenesis, in Seminiferous Tubules (PMID 32479886)
- Sildenafil Citrate inhibits the reaction [the compound results in decreased tissue morphogenesis], in Seminiferous Tubules (PMID 32479886)
- tangeretin inhibits the reaction [the compound results in decreased tissue morphogenesis], in Seminiferous Tubules (PMID 32479886)
- alpha-Linolenic Acid inhibits the reaction [[Cholesterol, Dietary co-treated with the compound] results in decreased triglyceride homeostasis], in Blood (PMID 29423081)
- alpha-Linolenic Acid inhibits the reaction [[[Cholesterol, Dietary co-treated with the compound] results in decreased triglyceride homeostasis] which results in increased abundance of Triglycerides], in Blood (PMID 29423081)
- [Cholesterol, Dietary co-treated with the compound] results in decreased triglyceride homeostasis, in Blood (PMID 29423081)
- [[Cholesterol, Dietary co-treated with the compound] results in decreased triglyceride homeostasis] which results in increased abundance of Triglycerides, in Blood (PMID 29423081)
- Particulate Matter promotes the reaction [[Cholesterol, Dietary co-treated with the compound] results in decreased triglyceride homeostasis], in Blood (PMID 29423081)
- Particulate Matter promotes the reaction [[[Cholesterol, Dietary co-treated with the compound] results in decreased triglyceride homeostasis] which results in increased abundance of Triglycerides], in Blood (PMID 29423081)
- the compound affects urate metabolic process, in Serum (PMID 34797181)
- [the compound affects urate metabolic process] which results in increased abundance of Uric Acid, in Serum (PMID 34797181)
- the compound affects urea metabolic process, in Serum (PMID 34797181)
- [the compound affects urea metabolic process] which results in increased abundance of Urea, in Serum (PMID 34797181)
- [Losartan co-treated with the compound] inhibits the reaction [lead acetate inhibits the reaction [Phenylephrine results in increased vasoconstriction]], in Aorta (PMID 32791093)
- [Losartan co-treated with the compound] promotes the reaction [Phenylephrine results in increased vasoconstriction], in Aorta (PMID 32791093)
- Mercuric Chloride inhibits the reaction [the compound promotes the reaction [Phenylephrine results in increased vasoconstriction]], in Aorta, Thoracic (PMID 31415774)
- [the compound co-treated with N-arachidonylglycine] inhibits the reaction [Carbachol inhibits the reaction [Phenylephrine results in increased vasoconstriction]], in Mesenteric Arteries (PMID 27890711)
- [the compound co-treated with Phenylephrine] results in increased vasoconstriction, in Aorta, Thoracic (PMID 34902535)
- the compound inhibits the reaction [3-(5-dimethylcarbamoylpent-1-enyl)-N-(2-hydroxy-1-methylethyl)benzamide inhibits the reaction [Methoxamine results in increased vasoconstriction]], in Mesenteric Arteries (PMID 17891160)
- the compound inhibits the reaction [(3R)-((2,3-dihydro-5-methyl-3-((4-morpholinyl)methyl)pyrrolo-(1,2,3-de)-1,4-benzoxazin-6-yl)(1-naphthalenyl))methanone analog inhibits the reaction [Norepinephrine results in increased vasoconstriction]], in Retina, Capillaries (PMID 29059679)
- the compound inhibits the reaction [Indigo Carmine inhibits the reaction [Phenylephrine results in increased vasoconstriction]], in Aorta (PMID 21860752)
- the compound inhibits the reaction [lead acetate inhibits the reaction [Phenylephrine results in increased vasoconstriction]], in Aorta (PMID 32791093)
- the compound inhibits the reaction [N-arachidonylglycine inhibits the reaction [Phenylephrine results in increased vasoconstriction]], in Mesenteric Arteries (PMID 27890711)
- the compound inhibits the reaction [naringenin inhibits the reaction [Phenylephrine results in increased vasoconstriction]], in Aorta (PMID 34411564)
- the compound inhibits the reaction [nothofagin inhibits the reaction [Phenylephrine results in increased vasoconstriction]], in Kidney (PMID 32554038)
- the compound inhibits the reaction [Sulfur Dioxide inhibits the reaction [Norepinephrine results in increased vasoconstriction]], in Aorta (PMID 32153200)
- the compound promotes the reaction [[Apamin co-treated with Charybdotoxin] inhibits the reaction [3-(5-dimethylcarbamoylpent-1-enyl)-N-(2-hydroxy-1-methylethyl)benzamide inhibits the reaction [Methoxamine results in increased vasoconstriction]]], in Mesenteric Arteries (PMID 17891160)
- the compound promotes the reaction [Phenylephrine results in increased vasoconstriction], in Aorta, Thoracic (PMID 31415774)
- the compound promotes the reaction [Phenylephrine results in increased vasoconstriction], in Aorta (PMID 32791093)
- [PD 123319 co-treated with the compound] inhibits the reaction [lead acetate inhibits the reaction [Phenylephrine results in increased vasoconstriction]], in Aorta (PMID 32791093)
- [PD 123319 co-treated with the compound] promotes the reaction [Phenylephrine results in increased vasoconstriction], in Aorta (PMID 32791093)
- tributyltin promotes the reaction [[the compound co-treated with Phenylephrine] results in increased vasoconstriction], in Aorta, Thoracic (PMID 34902535)
- [the compound co-treated with Nitroprusside] results in increased vasodilation, in Aorta, Thoracic (PMID 34902535)

Compound: NG-Nitroarginine Methyl Ester (MeSH D019331)
